MNXR203978: reaction in the MetaNetX namespace

Reaction: CO2 (MNXM13) + 3-oxo-cis-myristol-7-eoyl-[acyl-carrier protein] (MNXM1563600) + acyl carrier protein (MNXM1563620) = cis-dodec-5-enoyl-[acyl-carrier protein] (n-C12:1) (MNXM1563925) + Malonyl-[acyl-carrier protein] (MNXM1564024)
Not balanced or not checked.

The same reaction in each source database:
- VMH 3OAS141: h + Malonyl-[acyl-carrier protein] + cis-dodec-5-enoyl-[acyl-carrier protein] (n-C12:1) => Carbon dioxide + acyl carrier protein + 3-oxo-cis-myristol-7-eoyl-[acyl-carrier protein]
